MetaCyc pathway class: Cyanogenic Glucoside Biosynthesis

ModelSEED biochemistry holds 54 reactions in this class.

Broader classes: Nitrogen-Containing Glucoside Biosynthesis; Nitrogen-Containing Secondary Compound Biosynthesis; Secondary Metabolite Biosynthesis

Pathways whose reactions all fall in this class (7):
- 3,4-dihydroxymandelonitrile β-D-glucose biosynthesis (1 reactions)
- dhurrin biosynthesis (14 reactions)
- linamarin biosynthesis (12 reactions)
- lotaustralin biosynthesis (13 reactions)
- prunasin and amygdalin biosynthesis (10 reactions)
- superpathway of linamarin and lotaustralin biosynthesis (25 reactions)
- taxiphyllin biosynthesis (13 reactions)